CCNB2 (cyclin B2)
Signalling relations curated in SPIKE. Organism: Homo sapiens.

- Member of: CycB (family); Cyclin B [cytosol] (family)
- Upstream: E2F6 activates (+) CCNB2 by transcription regulation. CDTYPE:UNKNOWN_TRANSITION
CELLDESIGNER_TYPE: TRANSCRIPTIONGenerated from Curie catalysis cre998 and reaction (re998) [Calzone 2008, PMID 18319725]
- Upstream: E2F3 activates (+) CCNB2 by transcription regulation. CDTYPE:UNKNOWN_TRANSITION
CELLDESIGNER_TYPE: TRANSCRIPTIONGenerated from Curie catalysis cre1051 and reaction (re1051) [Calzone 2008, PMID 18319725]
- Upstream: E2F4 activates (+) CCNB2 by transcription regulation. CDTYPE:UNKNOWN_TRANSITION
CELLDESIGNER_TYPE: TRANSCRIPTIONGenerated from Curie catalysis cre1099 and reaction () [Calzone 2008, PMID 18319725]
- Upstream: Foxos activates (+) CCNB2 by transcription regulation [van der Horst 2007, PMID 17522590] [Tothova 2007, PMID 17254970]
- Upstream: NF-Y activates (+) CCNB2 by transcription regulation [Imbriano 2005, PMID 15831478]
- Upstream: NF-Y inhibits (-) CCNB2 by transcription regulation
- Interacts with: CDKN1A (Y2H) [PMID 15232106, 17145710]; CDK1 (Y2H) [PMID 17145710]; CDK2 (Y2H) [PMID 15232106, 17145710]; MCM2 (Y2H) [PMID 15232106, 17145710]; TGFBR2 [PMID 9926943]; FLNA [PMID 17408621]